hsa-miR-188-3p
Homo sapiens, miRTarBase

Content: experimentally tested microRNA to target interactions; genes are those of the organism named

Repressed targets with strong evidence (5):
- ATG14 (autophagy related 14): Luciferase reporter assay, Western blotting, qRT-PCR (site CAAAUUUACAAAGAUGUGGGAA); PMID 33764843
- CBL (Cbl proto-oncogene): Microarray, qRT-PCR, Western blot (site AAGUCUUGCCCUCUCUGUGGGAU, UACUGGGGCCCAAGAUGUGGGAU); PMID 23434382
- BCL2 (BCL2 apoptosis regulator): Luciferase reporter assay, Western blotting, qRT-PCR; PMID 33902604
- RUNX1 (RUNX family transcription factor 1): Luciferase reporter assay, qRT-PCR; PMID 32671065
- EIF3J-DT (EIF3J divergent transcript): Luciferase reporter assay, Western blotting; PMID 33764843

Weak evidence from CLASH, PMID 23622248 (1):
ATG16L1

Weak evidence from HITS-CLIP, PMID 19536157 (11):
- PNMA3 (PNMA family member 3)
- FCMR (Fc mu receptor)
- RBX1 (ring-box 1)
- RNF150 (ring finger protein 150)
- MN1 (MN1 proto-oncogene, transcriptional regulator)
- STUM (stum, mechanosensory transduction mediator homolog)
- NUP98 (nucleoporin 98 and 96 precursor)
- LRSAM1 (leucine rich repeat and sterile alpha motif containing 1)
- PRKRIP1 (PRKR interacting protein 1)
- TFDP2 (transcription factor Dp-2)
- RAPGEF6 (Rap guanine nucleotide exchange factor 6)

Weak evidence from HITS-CLIP, PMID 23313552 (12):
- AIFM2 (AIF family member 2, ferroptosis suppressor)
- BACH1 (BTB domain and CNC homolog 1)
- CSNK2A1 (casein kinase 2 alpha 1)
- GDPD5 (glycerophosphodiester phosphodiesterase domain containing 5)
- GNAS (GNAS complex locus)
- HAS2 (hyaluronan synthase 2)
- MRPL37 (mitochondrial ribosomal protein L37)
- NSUN4 (NOP2/Sun RNA methyltransferase 4)
- SELENOI (selenoprotein I)
- STK38 (serine/threonine kinase 38)
- TSC22D2 (TSC22 domain family member 2)
- TXK (TXK tyrosine kinase)

Weak evidence from HITS-CLIP, PMID 23824327 (38):
AMER3, ANGPTL7, CAPN13, CCR4, CISD1, CNNM2, CYLD, DDA1, ENPP5, FPR1, GAN, IKZF2, IP6K1, KANSL3, KLF7, KREMEN1, LMAN1, LMX1B, MCU, METTL16, MTA3, NNT, NOTCH2NLA, ORMDL2, PEX2,
PHETA2, POLR3D, PPP1R3D, PTAFR, PURA, SLC2A9, SLC66A2, SMOC1, SPIN3, TRIM35, ZCCHC24, ZNF207, ZNF829

Weak evidence from HITS-CLIP, PMID 28735896 (1):
USH1G

Weak evidence from PAR-CLIP, PMID 20371350 (21):
ZNF350, RFC5, SLC31A1, UBE2V1, NDUFA7, KIF3A, SCD, ZNF256, PEDS1, ZNF711, WBP11, RPL37, GCC1, PEDS1-UBE2V1, PRNP, KIF21A, E2F3, ZNF367, ALG10B, PXDN, TM9SF3

Weak evidence from PAR-CLIP, PMID 21572407 (8):
- ARHGEF26 (Rho guanine nucleotide exchange factor 26)
- KRABD4 (KRAB domain containing 4)
- LCLAT1 (lysocardiolipin acyltransferase 1)
- MAN2A1 (mannosidase alpha class 2A member 1)
- OSBPL1A (oxysterol binding protein like 1A)
- PRDM4 (PR/SET domain 4)
- ZNF732 (zinc finger protein 732)
- ZNF791 (zinc finger protein 791)

Weak evidence from PAR-CLIP, PMID 22012620 (13):
- BRD7 (bromodomain containing 7)
- HLA-DOB (major histocompatibility complex, class II, DO beta)
- TNFSF14 (TNF superfamily member 14)
- SIX4 (SIX homeobox 4)
- TMED3 (transmembrane p24 trafficking protein 3)
- HOXB2 (homeobox B2)
- MCFD2 (multiple coagulation factor deficiency 2, ER cargo receptor complex subunit)
- SLCO1B3 (solute carrier organic anion transporter family member 1B3)
- SCN9A (sodium voltage-gated channel alpha subunit 9)
- PHF12 (PHD finger protein 12)
- RPS27 (ribosomal protein S27)
- YIPF4 (Yip1 domain family member 4)
- UNC119B (unc-119 lipid binding chaperone B)

Weak evidence from PAR-CLIP, PMID 22291592 (3):
- ARL6IP6 (ARF like GTPase 6 interacting protein 6)
- GABRB1 (gamma-aminobutyric acid type A receptor subunit beta1)
- SLC1A5 (solute carrier family 1 member 5)

Weak evidence from PAR-CLIP, PMID 23446348 (4):
PIP4P1, SLC35E3, UBE2D3, WBP2

Weak evidence from PAR-CLIP, PMID 23592263 (7):
ERCC1, CDCA8, FYRD1, AUTS8, BTG2, MRPS27, NUFIP2

Weak evidence from PAR-CLIP, PMID 24398324 (1):
C3orf38

Weak evidence from PAR-CLIP, PMID 26701625 (5):
FBXO44 LMNB2 REEP4 TBC1D24 DDOST

Weak evidence from PAR-CLIP, PMID 27292025 (9):
ABL2, C3orf52, EMC10, EPCIP, JPT2, PIP4K2C, RPL41, SDK2, TMBIM6
